RHEA:60996: L-leucine + O2 + H2O = 4-methyl-2-oxopentanoate + H2O2 + NH4(+)

Left side:
- L-leucine [L-leucine zwitterion]: CHEBI:57427; formula C6H13NO2, charge 0; SMILES CC(C)C[C@H]([NH3+])C(=O)[O-]
- O2 [dioxygen]: CHEBI:15379; formula O2, charge 0; SMILES O=O
- H2O [water]: CHEBI:15377; formula H2O, charge 0; SMILES O
Right side:
- 4-methyl-2-oxopentanoate: CHEBI:17865; formula C6H9O3, charge -1; SMILES CC(C)CC(=O)C(=O)[O-]
- H2O2 [hydrogen peroxide]: CHEBI:16240; formula H2O2, charge 0; SMILES OO
- NH4(+) [ammonium]: CHEBI:28938; formula H4N, charge 1; SMILES [NH4+]
Reaction SMILES (left to right): CC(C)C[C@H]([NH3+])C(=O)[O-].O=O.[H]O[H]>>CC(C)CC(=O)C(=O)[O-].[H]OO[H].[H][N+]([H])([H])[H]
Status: approved, chemically balanced.
Gene Ontology function: GO:0001716 L-amino-acid oxidase activity
Specific form of: an L-alpha-amino acid + O2 + H2O = a 2-oxocarboxylate + H2O2 + NH4(+) (RHEA:13781)

Enzymes curated in Swiss-Prot (42 proteins, 38 organisms):
- Agkistrodon laticinctus (Broad-banded copperhead) (Agkistrodon contortrix laticinctus): L-amino-acid oxidase (P0CC16; experimental; PMID:10441379)
- Bothriechis schlegelii (Eyelash palm pitviper): L-amino acid oxidase Bs29 (A0A024BTN9; experimental; PMID:24875315)
- Bothrops alternatus (Urutu) (Rhinocerophis alternatus): L-amino-acid oxidase (P0DI86; experimental; PMID:15142548)
- Bothrops atrox (Barba amarilla) (Fer-de-lance): L-amino-acid oxidase (P0CC17; experimental; PMID:18804547)
- Bothrops insularis (Golden lancehead) (Lachesis insularis): L-amino-acid oxidase (P0DI87; experimental; PMID:17983639)
- Bothrops jararaca (Jararaca) (Bothrops jajaraca): L-amino-acid oxidase (P0DI88; experimental; PMID:18346051, PMID:19101583)
- Bothrops jararacussu (Jararacussu): L-amino-acid oxidase BjussuLAAO-II (P0DV78; experimental; PMID:28495622, PMID:30534149); L-amino-acid oxidase BjussuLAAO-I (Q6TGQ9; experimental; PMID:22490662)
- Bothrops leucurus (Whitetail lancehead): L-amino-acid oxidase (P0DI89; experimental; PMID:21539897)
- Bothrops marajoensis (Marajo lancehead): L-amino-acid oxidase (P0CJ40; experimental; PMID:19944711)
- Bothrops mattogrossensis (Pitviper) (Bothrops neuwiedi mattogrossensis): L-amino-acid oxidase (B3EWI9; experimental; PMID:22438972)
- Bothrops moojeni (Lance-headed viper) (Caissaca): L-amino-acid oxidase BmooLAAO-I (Q6TGQ8; experimental; PMID:17320169, PMID:30534149)
- Bothrops pauloensis (Neuwied's lancehead) (Bothrops neuwiedi pauloensis): L-amino-acid oxidase (B5AR80; experimental; PMID:19135502)
- Bothrops pictus (Desert lancehead): L-amino acid oxidase (X2L4E2; experimental; PMID:29024770)
- Bothrops pirajai (Piraja's lancehead): L-amino-acid oxidase (P0C2D1; experimental; PMID:16809041)
- Bungarus fasciatus (Banded krait) (Pseudoboa fasciata): L-amino-acid oxidase (A8QL52; experimental; PMID:19393676)
- Calloselasma rhodostoma (Malayan pit viper) (Agkistrodon rhodostoma): L-amino-acid oxidase (P81382; experimental; PMID:11248687, PMID:8080286)
- Cerastes cerastes (Horned desert viper): L-amino acid oxidase (P0DQH9; experimental; PMID:30647580); L-amino acid oxidase (X2JCV5; experimental; PMID:25009089)
- Crotalus adamanteus (Eastern diamondback rattlesnake): L-amino-acid oxidase (O93364; experimental; PMID:6067195)
- Crotalus atrox (Western diamondback rattlesnake): L-amino-acid oxidase apoxin-1 (P56742; experimental; PMID:10727211, PMID:9083096)
- Crotalus durissus cumanensis (South American rattlesnake): L-amino acid oxidase Cdc18 (K9N7B7; experimental; PMID:23287728)
- Crotalus durissus terrificus (South American rattlesnake): L-amino acid oxidase bordonein-L (C0HJE7; experimental; PMID:31078582)
- Daboia russelii (Russel's viper) (Vipera russelii): L-amino-acid oxidase (G8XQX1; experimental; PMID:21802487); L-amino-acid oxidase L2 (P0DI90; experimental; PMID:18384385); L-amino-acid oxidase L1 (P86535; experimental; PMID:18384385)
- Daboia siamensis (Eastern Russel's viper) (Daboia russelii siamensis): L-amino-acid oxidase (Q4F867; experimental; PMID:19523971)
- Eristicophis macmahoni (Leaf-nosed viper): L-amino-acid oxidase (P0C2D3; experimental; PMID:11368308)
- Gloydius blomhoffii (Mamushi) (Agkistrodon halys blomhoffi): L-amino-acid oxidase (Q90W54; experimental; PMID:11341935)
- Gloydius halys (Chinese water mocassin) (Agkistrodon halys): L-amino-acid oxidase (Q6STF1; experimental; PMID:15103157)
- Hebeloma cylindrosporum: L-amino-acid oxidase 4 (S4S6Z0; physiological direction left-to-right; experimental; PMID:30631897, PMID:32852125, PMID:34459552, PMID:39152524)
- Lachesis muta (South American bushmaster): L-amino acid oxidase Lm29 (J7H670; experimental; PMID:22963728)
- Macrovipera lebetinus (Levantine viper) (Vipera lebetina): L-amino-acid oxidase (P81375; experimental; PMID:16828829)
- Micrurus mipartitus (Red-tailed coral snake): L-amino acid oxidase (A0A2U8QPE6; experimental; PMID:29900074, PMID:31129208)
- Naja atra (Chinese cobra): L-amino-acid oxidase (A8QL58; experimental; PMID:18180850)
- Naja kaouthia (Monocled cobra) (Naja siamensis): L-amino-acid oxidase (P0C2D4; experimental; PMID:1612186)
- Naja oxiana (Central Asian cobra) (Oxus cobra): L-amino-acid oxidase (P0DI91; experimental; PMID:18294891)
- Ophiophagus hannah (King cobra) (Naja hannah): L-amino-acid oxidase (P81383; experimental; PMID:2044840)
- Protobothrops flavoviridis (Habu) (Trimeresurus flavoviridis): L-amino-acid oxidase (P0C2D5; experimental; PMID:12650671, PMID:9781840)
- Rhodococcus opacus (Nocardia opaca): L-amino acid oxidase (Q8VPD4; experimental)
- Trimeresurus purpureomaculatus (Mangrove pit viper) (Cryptelytrops purpureomaculatus): L-amino oxidase (P0DPS2; experimental; PMID:29890640)
- Vipera berus berus (Common viper): L-amino-acid oxidase (P0C2D7; experimental; PMID:16574513)

Literature: PMID:39152524, PMID:24738050, PMID:18504575, PMID:12650671, PMID:20100538, PMID:29024770, PMID:11248687, PMID:22490662
